Pathway figure: Small-molecule inhibitors in the ubiquitin–proteasome system               (UPS)
Paper: Pharmacological targets in the ubiquitin system offer new ways of treating           cancer, neurodegenerative disorders and infectious diseases. Mariola J. Edelmann, et al. Expert Rev Mol Med. 2011 Nov;13:e35. PMC3219211, F1
Text mining of the figure suggests these Homo sapiens genes: DDB1, USP8, USP7, USP5, USP9X, USP14, NAE1

Caption: Small-molecule inhibitors in the ubiquitin–proteasome system (UPS). Schematic representation of components of the UPS including E1, E2–E3 ligases, DUBs and the proteasome complex (20Si: immunoproteasome). Ubiquitin is indicated as pink circle labelled U. The UPS pathway and different examples of E1, E2, E3s and DUBs are highlighted in blue boxes. Increasing numbers of small-molecule inhibitors that interfere at various steps of the UPS cascade are being discovered.
